Organism: Homo sapiens
Source: DIANA-TarBase

Experimentally supported targets (72):
- CLMN (calmin)
- ZDHHC17 (zDHHC palmitoyltransferase 17)
- RICTOR (RPTOR independent companion of MTOR complex 2)
- FAT1 (FAT atypical cadherin 1)
- FOXO1 (forkhead box O1)
- HECTD4 (HECT domain E3 ubiquitin protein ligase 4)
- RAD23B (RAD23 nucleotide excision repair protein B)
- FRS2 (fibroblast growth factor receptor substrate 2)
- GSK3B (glycogen synthase kinase 3 beta)
- KATNAL1 (katanin catalytic subunit A1 like 1)
- PAF1 (PAF1 component of Paf1/RNA polymerase II complex)
- PPL (periplakin)
- MTRNR2L9 (MT-RNR2 like 9 (pseudogene))
- CMIP (c-Maf inducing protein)
- PSMD1 (proteasome 26S subunit, non-ATPase 1)
- MCF2L (MCF.2 cell line derived transforming sequence like)
- RNF19A (ring finger protein 19A, RBR E3 ubiquitin protein ligase)
- DNAJC9 (DnaJ heat shock protein family (Hsp40) member C9)
- GLUL (glutamate-ammonia ligase)
- ZNF518B (zinc finger protein 518B)
- FNDC3A (fibronectin type III domain containing 3A)
- ESRP1 (epithelial splicing regulatory protein 1)
- SSR1 (signal sequence receptor subunit 1)
- MTHFD2 (methylenetetrahydrofolate dehydrogenase (NADP+ dependent) 2, methenyltetrahydrofolate cyclohydrolase)
- CNIH1 (cornichon family member 1)
- ATRX (ATRX chromatin remodeler)
- RPS20 (ribosomal protein S20)
- SYNE2 (spectrin repeat containing nuclear envelope protein 2)
- ANKRD12 (ankyrin repeat domain 12)
- ITSN1 (intersectin 1)
- ZMYM2 (zinc finger MYM-type containing 2)
- IRF2BP2 (interferon regulatory factor 2 binding protein 2)
- PIK3C2A (phosphatidylinositol-4-phosphate 3-kinase catalytic subunit type 2 alpha)
- IPO7 (importin 7)
- G3BP1 (G3BP stress granule assembly factor 1)
- MAP4 (microtubule associated protein 4)
- HDLBP (high density lipoprotein binding protein)
- CAMK4 (calcium/calmodulin dependent protein kinase IV)
- GPATCH8 (G-patch domain containing 8)
- NCOR1 (nuclear receptor corepressor 1)
- RREB1 (ras responsive element binding protein 1)
- WIPF2 (WAS/WASL interacting protein family member 2)
- MTRNR2L1 (MT-RNR2 like 1 (pseudogene))
- ZFP91 (ZFP91 zinc finger protein, atypical E3 ubiquitin ligase)
- MATCAP2 (microtubule associated tyrosine carboxypeptidase 2)
- ATP6V1A (ATPase H+ transporting V1 subunit A)
- RAB21 (RAB21, member RAS oncogene family)
- TADA1 (transcriptional adaptor 1)
- GABRB3 (gamma-aminobutyric acid type A receptor subunit beta3)
- ZNF675 (zinc finger protein 675)
- XPR1 (xenotropic and polytropic retrovirus receptor 1)
- PTEN (phosphatase and tensin homolog)
- PPP1R15B (protein phosphatase 1 regulatory subunit 15B)
- ABCC9 (ATP binding cassette subfamily C member 9)
- CUX1 (cut like homeobox 1)
- APOOL (apolipoprotein O like)
- FBXW4 (F-box and WD repeat domain containing 4)
- CCL3 (C-C motif chemokine ligand 3)
- BACH1 (BTB domain and CNC homolog 1)
- PHIP (PHIP subunit of CUL4-Ring ligase complex)
- MSL1 (MSL complex subunit 1)
- RAB3IP (RAB3A interacting protein)
- CAMSAP1 (calmodulin regulated spectrin associated protein 1)
- NCOA2 (nuclear receptor coactivator 2)
- RC3H2 (ring finger and CCCH-type domains 2)
- SCLT1 (sodium channel and clathrin linker 1)
- TASOR2 (transcription activation suppressor family member 2)
- MTCH1 (mitochondrial carrier 1)
- MTR (5-methyltetrahydrofolate-homocysteine methyltransferase)
- RTF1 (RTF1 homolog, Paf1/RNA polymerase II complex component)
- IDS (iduronate 2-sulfatase)
- RFX5 (regulatory factor X5)

microRNA: hsa-miR-582-3p
